Peptidoglycan biosynthesis in Methylibium petroleiphilum (strain ATCC BAA-1232 / LMG 22953 / PM1)

Class: Cell wall biogenesis

Member: D-alanine--D-alanine ligase, gene ddl (Mpe_A0464), UniProt A2SCY7, EC 6.3.2.4
  2 D-alanine + ATP = D-alanyl-D-alanine + ADP + phosphate + H(+) [RHEA:11224]
  Cofactors: Mg(2+), Mn(2+)
  Location: Cytoplasm
  Evidence for the pathway: by sequence model
Member: Phospho-N-acetylmuramoyl-pentapeptide-transferase, gene mraY (Mpe_A0459), UniProt A2SCY2, EC 2.7.8.13
  UDP-N-acetyl-alpha-D-muramoyl-L-alanyl-gamma-D-glutamyl-meso-2,6-diaminopimeloyl-D-alanyl-D-alanine + di-trans,octa-cis-undecaprenyl phosphate = di-trans,octa-cis-undecaprenyl diphospho-N-acetyl-alpha-D-muramoyl-L-alanyl-D-glutamyl-meso-2,6-diaminopimeloyl-D-alanyl-D-alanine + UMP [RHEA:28386]
  Cofactors: Mg(2+)
  Location: Cell inner membrane; Multi-pass membrane protein
  Function: Catalyzes the initial step of the lipid cycle reactions in the biosynthesis of the cell wall peptidoglycan: transfers peptidoglycan precursor phospho-MurNAc-pentapeptide from UDP-MurNAc-pentapeptide onto the lipid carrier undecaprenyl phosphate, yielding undecaprenyl-pyrophosphoryl-MurNAc-pentapeptide, known as lipid I.
  Evidence for the pathway: by sequence model
Member: UDP-N-acetylmuramate--L-alanine ligase, gene murC (Mpe_A0463), UniProt A2SCY6, EC 6.3.2.8
  UDP-N-acetyl-alpha-D-muramate + L-alanine + ATP = UDP-N-acetyl-alpha-D-muramoyl-L-alanine + ADP + phosphate + H(+) [RHEA:23372]
  Location: Cytoplasm
  Evidence for the pathway: by sequence model
Member: UDP-N-acetylglucosamine--N-acetylmuramyl-(pentapeptide) pyrophosphoryl-undecaprenol N-acetylglucosamine transferase, gene murG (Mpe_A0462), UniProt A2SCY5, EC 2.4.1.227
  di-trans,octa-cis-undecaprenyl diphospho-N-acetyl-alpha-D-muramoyl-L-alanyl-D-glutamyl-meso-2,6-diaminopimeloyl-D-alanyl-D-alanine + UDP-N-acetyl-alpha-D-glucosamine = di-trans,octa-cis-undecaprenyl diphospho-[N-acetyl-alpha-D-glucosaminyl-(1->4)]-N-acetyl-alpha-D-muramoyl-L-alanyl-D-glutamyl-meso-2,6-diaminopimeloyl-D-alanyl-D-alanine + UDP + H(+) [RHEA:31227]
  Location: Cell inner membrane; Peripheral membrane protein; Cytoplasmic side
  Function: Cell wall formation. Catalyzes the transfer of a GlcNAc subunit on undecaprenyl-pyrophosphoryl-MurNAc-pentapeptide (lipid intermediate I) to form undecaprenyl-pyrophosphoryl-MurNAc-(pentapeptide)GlcNAc (lipid intermediate II).
  Evidence for the pathway: by sequence model
